2-hydroxyquinoline 8-monooxygenase
Rhea reaction RHEA:22080

Enzyme classification: EC 1.14.13.61, 2-hydroxyquinoline 8-monooxygenase
Equation: quinolin-2-ol + NADH + O2 + H(+) = quinoline-2,8-diol + NAD(+) + H2O
Participants:
- quinolin-2-ol: CHEBI:16365; formula C9H7NO, charge 0; SMILES Oc1ccc2ccccc2n1
- NADH [NADH(2−)]: CHEBI:57945; formula C21H27N7O14P2, charge -2; SMILES NC(=O)C1=CN([C@@H]2O[C@H](COP(=O)([O-])OP(=O)([O-])OC[C@H]3O[C@@H](n4cnc5c(N)ncnc54)[C@H](O)[C@@H]3O)[C@@H](O)[C@H]2O)C=CC1
- O2 [dioxygen]: CHEBI:15379; formula O2, charge 0; SMILES O=O
- H(+) [hydron]: CHEBI:15378; formula H, charge 1; SMILES [H+]
- quinoline-2,8-diol: CHEBI:17715; formula C9H7NO2, charge 0; SMILES Oc1ccc2cccc(O)c2n1
- NAD(+) [NAD(1−)]: CHEBI:57540; formula C21H26N7O14P2, charge -1; SMILES NC(=O)c1ccc[n+]([C@@H]2O[C@H](COP(=O)([O-])OP(=O)([O-])OC[C@H]3O[C@@H](n4cnc5c(N)ncnc54)[C@H](O)[C@@H]3O)[C@@H](O)[C@H]2O)c1
- H2O [water]: CHEBI:15377; formula H2O, charge 0; SMILES O
Reaction SMILES (left to right): OC1=NC2=C(C=CC=C2)C=C1.NC(=O)C1=CN([C@@H]2O[C@H](COP(=O)([O-])OP(=O)([O-])OC[C@H]3O[C@@H](N4C=NC5=C4N=CN=C5N)[C@H](O)[C@@H]3O)[C@@H](O)[C@H]2O)C=CC1.O=O.[H+]>>OC1=CC=CC2=C1N=C(O)C=C2.NC(=O)C1=CC=C[N+]([C@@H]2O[C@H](COP(=O)([O-])OP(=O)([O-])OC[C@H]3O[C@@H](N4C=NC5=C4N=CN=C5N)[C@H](O)[C@@H]3O)[C@@H](O)[C@H]2O)=C1.[H]O[H]
Status: approved, chemically balanced.
Gene Ontology function: GO:0033766 2-hydroxyquinoline 8-monooxygenase activity
Cross-references: MetaCyc 1.14.13.61-RXN; KEGG R05158

Literature: PMID:7629085
